EC 2.6.1.45: serine-glyoxylate transaminase (BRENDA) (part 2 of 2)
Reaction: L-serine + glyoxylate = 3-hydroxypyruvate + glycine

Protein in Methylococcus capsulatus: sgaA (Q608T3) [But 2019]
Natural substrates and products in Methylococcus capsulatus: L-alanine + glyoxylate -> pyruvate + glycine (reaction of alanine-glyoxylate aminotransferase (AGAT), EC 2.6.1.44) [But 2019]; L-serine + 2-oxoglutarate -> 3-hydroxypyruvate + L-glutamate [But 2019]; L-serine + glyoxylate -> 3-hydroxypyruvate + glycine (preferred substrates) [But 2019]; L-serine + pyruvate -> 3-hydroxypyruvate + L-alanine (reaction of serine-pyruvate aminotransferase (SPAT), EC 2.6.1.51) [But 2019]
Cofactors in Methylococcus capsulatus: pyridoxal 5'-phosphate (PLP) [But 2019]
Inhibitors (-) in Methylococcus capsulatus: 2-oxoglutarate (2-oxoglutarate at a concentration above 12.5 mM inhibits enzyme SgaBath in the serine-2-oxoglutarate aminotransferase (SKAT) reaction, but has no effect on the serine-glyoxylate aminotranferase (SGAT) reaction, substrate inhibition) [But 2019]
KM in Methylococcus capsulatus: 0.089 mM for L-serine (pH 7.5, temperature not specified in the publication, recombinant enzyme, with pyruvate) [But 2019]; 0.59 mM for glyoxylate (pH 7.5, temperature not specified in the publication, recombinant enzyme, with L-alanine) [But 2019]; 0.7 mM for glyoxylate (pH 7.5, temperature not specified in the publication, recombinant enzyme, with L-serine) [But 2019]; 1.06 mM for L-serine (pH 7.5, temperature not specified in the publication, recombinant enzyme, with 2-oxoglutarate) [But 2019]; 1.62 mM for L-serine (pH 7.5, temperature not specified in the publication, recombinant enzyme, with glyoxylate) [But 2019]; 2-3 mM for L-alanine (pH 7.5, temperature not specified in the publication, recombinant enzyme, with glyoxylate) [But 2019]; 4.3 mM for 2-oxoglutarate (pH 7.5, temperature not specified in the publication, recombinant enzyme, with L-serine) [But 2019]; 4.5 mM for pyruvate (pH 7.5, temperature not specified in the publication, recombinant enzyme, with L-serine) [But 2019]
Function in Methylococcus capsulatus: evolution (phylogenetic analysis and tree) [But 2019]; metabolism (serine-glyoxylate aminotransferase (Sga) is the indicator enzyme of the serine pathway of assimilation of reduced C1 compounds) [But 2019]; influence of metabolites on the activity of recombinant serineglyoxylate aminotransferase, overview [But 2019]; physiological function (serine-glyoxylate aminotransferase (Sga) is the indicator enzyme of the serine pathway of assimilation of reduced C1 compounds. The Sga enzyme from the methanotroph catalyses the pyridoxal phosphate-dependent transfer of an amino group from serine to glyoxylate and pyruvate. The enzyme also transfers an amino group from serine to 2-oxoglutarate and from alanine to glyoxylate. Enzyme Sga is important in the serine cycle of type I methanotrophs and this pathway might be related to the removal of excess formaldehyde and/or energy regulation) [But 2019]
Subunits in Methylococcus capsulatus: homotrimer (3 * 40000, SDS-PAGE) [But 2019]
Molecular weight in Methylococcus capsulatus: 120000 Da (gel filtration) [But 2019]
pH optimum in Methylococcus capsulatus: 7 [But 2019]
Cloning in Methylococcus capsulatus: DNA and amino acid sequence determination and analysis, phylogenetic analysis, recombinant expression of His-tagged enzyme in Escherichia coli strain Rosetta (DE3) [But 2019]
Purification in Methylococcus capsulatus: recombinant His-tagged enzyme from Escherichia coli strain Rosetta (DE3) by nickel affinity chromatography [But 2019]
Names used in Methylococcus capsulatus: see also EC 2.6.1.51 and 2.6.1.44 [But 2019]; serine-alpha-ketoglutarate aminotransferase [But 2019]; serine-glyoxylate aminotranferase [But 2019]; Sga [But 2019]; SgaBath [But 2019]; SGAT [But 2019]; SKAT [But 2019]

Protein in Spinacia oleracea: spinach [Nakamura 1983]
Reaction and mechanism in Spinacia oleracea: L-serine + glyoxylate = 3-hydroxypyruvate + glycine (ping-pong reaction mechanism) [Nakamura 1983]
Natural substrates and products in Spinacia oleracea: L-serine + glyoxylate -> 3-hydroxypyruvate + glycine (physiologically irreversible) [Nakamura 1983]
Substrates and products in Spinacia oleracea: L-alanine + glyoxylate -> pyruvate + glycine (poor substrate) [Nakamura 1983]; L-serine + glyoxylate <=> 3-hydroxypyruvate + glycine [Nakamura 1983]; L-serine + pyruvate -> 3-hydroxypyruvate + L-alanine (poor substrate, 10% of glyoxylate transamination activity) [Nakamura 1983]
Cofactors in Spinacia oleracea: pyridoxal 5'-phosphate (required for activity) [Nakamura 1983]
Inhibitors (-) in Spinacia oleracea: glycine (competitive vs. L-serine) [Nakamura 1983]; hydroxylamine (0.002 mM, 92% inhibition, serine, L-alanine and glycine protect) [Nakamura 1983]; L-alanine (competitive vs. L-serine) [Nakamura 1983]
Ki in Spinacia oleracea: 33 mM for glycine (pH 7.0, 27°C) [Nakamura 1983]; 45 mM for L-alanine (pH 7.0, 27°C) [Nakamura 1983]
KM in Spinacia oleracea: 0.15 mM for glyoxylate (pH 7.0, 27°C) [Nakamura 1983]; 2.7 mM for L-serine (pH 7.0, 27°C) [Nakamura 1983]
Specific activity in Spinacia oleracea: 2.18 µmol/min/mg [Nakamura 1983]
Localisation in Spinacia oleracea: peroxisome [Nakamura 1983]
Source tissue in Spinacia oleracea: leaf [Nakamura 1983]
pH optimum in Spinacia oleracea: 7 [Nakamura 1983]
pH range in Spinacia oleracea: 6-9 (approx. 60% of maximal activity at pH 6, approx. half-maximal activity at pH 9) [Nakamura 1983]
Temperature optimum in Spinacia oleracea: 27 °C (assay at) [Nakamura 1983]
Storage in Spinacia oleracea: -18°C, 2 weeks [Nakamura 1983]
Purification in Spinacia oleracea: partial [Nakamura 1983]

Protein in Oryza sativa Japonica Group: A0A0P0XHN6 [Zhang 2015]
Substrates and products in Oryza sativa Japonica Group: L-alanine + glyoxylate -> pyruvate + glycine [Zhang 2015]; L-serine + glyoxylate -> 3-hydroxypyruvate + glycine [Zhang 2015]; L-serine + pyruvate -> 3-hydroxypyruvate + L-alanine [Zhang 2015]
KM in Oryza sativa Japonica Group: 0.45 mM for glyoxylate (cosubstrate L-alanine, pH 7.6, 30°C) [Zhang 2015]; 0.54 mM for glyoxylate (cosubstrate L-serine, pH 7.6, 30°C) [Zhang 2015]; 0.61 mM for pyruvate (cosubstrate L-serine, pH 7.6, 30°C) [Zhang 2015]; 2.19 mM for L-serine (cosubstrate pyruvate, pH 7.6, 30°C) [Zhang 2015]; 2.41 mM for L-serine (cosubstrate glyoxylate, pH 7.6, 30°C) [Zhang 2015]; 52.53 mM for L-alanine (cosubstrate glyoxylate, pH 7.6, 30°C) [Zhang 2015]
kcat in Oryza sativa Japonica Group: 2.03 s-1 for L-serine (cosubstrate pyruvate, pH 7.6, 30°C) [Zhang 2015]; 8.56 s-1 for L-alanine (cosubstrate glyoxylate, pH 7.6, 30°C) [Zhang 2015]; 19.82 s-1 for L-serine (cosubstrate glyoxylate, pH 7.6, 30°C) [Zhang 2015]
Function in Oryza sativa Japonica Group: physiological function (rice leaves usually show 3-4 times higher abundance of glutamate relative to serine, implicating that glutamate:glyoxylate aminotransferase GGAT may preferentially utilize glyoxylate to form glycine over serine:glyoxylate aminotransferase SGAT. When SGAT or GGAT activity is regulated by gene transformation or nitrogen deficiency, respectively, the glycine content is positively related to GGAT activities, while both serine and glycine contents are negatively related to SGAT activities, suggesting that GGAT preferentially catalyzes the conversion of glyoxylate into glycine while SGAT is mainly responsible for the transamination reaction of serine to hydroxypyruvate in the photorespiratory pathway of rice) [Zhang 2015]
Source tissue in Oryza sativa Japonica Group: leaf [Zhang 2015]
Subunits in Oryza sativa Japonica Group: octamer (8 * 43000, SDS-PAGE) [Zhang 2015]
Molecular weight in Oryza sativa Japonica Group: 43000 Da (8 * 43000, SDS-PAGE) [Zhang 2015]; 350000 Da (PAGE) [Zhang 2015]
Cloning in Oryza sativa Japonica Group: expression in yeast [Zhang 2015]
Names used in Oryza sativa Japonica Group: Os08g0502700 [Zhang 2015]

Protein in Methylosinus trichosporium: studied in [But 2019]
Natural substrates and products in Methylosinus trichosporium: L-serine + glyoxylate -> 3-hydroxypyruvate + glycine (preferred substrates) [But 2019]; L-serine + pyruvate -> 3-hydroxypyruvate + L-alanine (reaction of serine-pyruvate aminotransferase (SPAT), EC 2.6.1.51) [But 2019]
Cofactors in Methylosinus trichosporium: pyridoxal 5'-phosphate (PLP) [But 2019]
KM in Methylosinus trichosporium: 0.17 mM for glyoxylate (pH 7.0, temperature not specified in the publication, recombinant enzyme, with L-serine) [But 2019]; 0.18 mM for L-serine (pH 7.0, temperature not specified in the publication, recombinant enzyme, with pyruvate) [But 2019]; 2.1 mM for L-serine (pH 7.0, temperature not specified in the publication, recombinant enzyme, with glyoxylate) [But 2019]; 5.8 mM for pyruvate (pH 7.0, temperature not specified in the publication, recombinant enzyme, with L-serine) [But 2019]
Function in Methylosinus trichosporium: evolution (phylogenetic analysis and tree) [But 2019]; metabolism (serine-glyoxylate aminotransferase (Sga) is the indicator enzyme of the serine pathway of assimilation of reduced C1 compounds) [But 2019]; influence of metabolites on the activity of recombinant serineglyoxylate aminotransferase, overview [But 2019]; physiological function (serine-glyoxylate aminotransferase (Sga) is the indicator enzyme of the serine pathway of assimilation of reduced C1 compounds. The Sga enzyme from the methanotroph catalyses the pyridoxal phosphate-dependent transfer of an amino group from serine to glyoxylate and pyruvate. Enzyme Sga is important in the serine cycle of type I methanotrophs and this pathway might be related to the removal of excess formaldehyde and/or energy regulation) [But 2019]
Subunits in Methylosinus trichosporium: homodimer (4 * 45000, SDS-PAGE) [But 2019]
Molecular weight in Methylosinus trichosporium: 170000 Da (gel filtration) [But 2019]
pH optimum in Methylosinus trichosporium: 7 [But 2019]
Cloning in Methylosinus trichosporium: DNA and amino acid sequence determination and analysis, phylogenetic analysis, recombinant expression of His-tagged enzyme in Escherichia coli strain Rosetta (DE3) [But 2019]
Purification in Methylosinus trichosporium: recombinant His-tagged enzyme from Escherichia coli strain Rosetta (DE3) by nickel affinity chromatography [But 2019]
Names used in Methylosinus trichosporium: see also EC 2.6.1.51 [But 2019]; serine-glyoxylate aminotranferase [But 2019]; Sga [But 2019]

Protein in Cucumis sativus: cucumber, cv. Improved Long Green [Hondred 1985]
Natural substrates and products in Cucumis sativus: L-serine + glyoxylate -> 3-hydroxypyruvate + glycine (reaction in photorespiratory glycolate pathway) [Hondred 1985]
Substrates and products in Cucumis sativus: L-alanine + glyoxylate -> pyruvate + glycine [Hondred 1985]; L-serine + glyoxylate <=> 3-hydroxypyruvate + glycine [Hondred 1985]
Specific activity in Cucumis sativus: 34.4 µmol/min/mg [Hondred 1985]
Localisation in Cucumis sativus: peroxisome (marker enzyme) [Hondred 1985]
Source tissue in Cucumis sativus: cotyledon [Hondred 1985]
Subunits in Cucumis sativus: oligomer (x * 45000 + x * 47000, SDS-PAGE) [Hondred 1985]
Molecular weight in Cucumis sativus: 45000 Da (x * 45000 + x * 47000, SDS-PAGE) [Hondred 1985]; 47000 Da (x * 45000 + x * 47000, SDS-PAGE) [Hondred 1985]; 170000 Da (gel filtration, purification reduces molecular weight to 62000 Da) [Hondred 1985]
Purification in Cucumis sativus: polyethyleneimine, ammonium sulfate, Ultrogel AcA 34, DEAE-cellulose, isoenzymes A and B [Hondred 1985]

Protein in Nicotiana tabacum: tobacco [Havir 1986]
Substrates and products in Nicotiana tabacum: L-asparagine + glyoxylate -> 2-oxosuccinamate + glycine [Havir 1986]; L-serine + glyoxylate <=> 3-hydroxypyruvate + glycine [Havir 1986]
Inhibitors (-) in Nicotiana tabacum: glyoxylate (irreversible inhibition only in the presence of NH4+, inactivation in the absence of amino acid substrates) [Havir 1986]; not inhibited with or without NH4+ by oxalate, formate, acetaldehyde, pyruvate, hydroxypyruvate, 2-oxoglutarate [Havir 1986]; NH4+ (reversible inhibition) [Havir 1986]
Specific activity in Nicotiana tabacum: 2.41 µmol/min/mg [Havir 1986]
Source tissue in Nicotiana tabacum: leaf [Havir 1986]
Stability in Nicotiana tabacum: imidazole decreases stability [Havir 1986]
Storage in Nicotiana tabacum: -10°C, 2 months [Havir 1986]
Purification in Nicotiana tabacum: ammonium sulfate, agarose A-15, chromatofocusing, partial purification [Havir 1986]

Protein in Triticum aestivum: studied in [Truszkiewicz 2005]
Localisation in Triticum aestivum: peroxisome [Truszkiewicz 2005]
Source tissue in Triticum aestivum: leaf [Truszkiewicz 2005]
Subunits in Triticum aestivum: dimer (2 * 45000, pH value above 7.0, SDS-PAGE) [Truszkiewicz 2005]; monomer (1 * 45000, pH value below 7.0, SDS-PAGE) [Truszkiewicz 2005]
Molecular weight in Triticum aestivum: 45000 Da (gel filtration, Mes buffer pH 6.5) [Truszkiewicz 2005]; 88000 Da (gel filtration, phosphate buffer pH 7.0) [Truszkiewicz 2005]
pH stability in Triticum aestivum: 6.5 (about 50% dimer, 50% monomer in solution) [Truszkiewicz 2005]; 9.1 (1 mM Tris/glycine, about 60% dimer, 40% monomer in solution) [Truszkiewicz 2005]; 9.1 (50 mM Tris/glycine, about 87% dimer, 13% monomer) [Truszkiewicz 2005]

Protein in Flaveria pringlei: studied in [Modde 2017]
Natural substrates and products in Flaveria pringlei: L-serine + glyoxylate -> 3-hydroxypyruvate + glycine [Modde 2017]
Cofactors in Flaveria pringlei: pyridoxal 5'-phosphate (PLP) [Modde 2017]
Function in Flaveria pringlei: physiological function (serine:glyoxylate aminotransferase (SGAT) converts glyoxylate and serine to glycine and hydroxypyruvate) [Modde 2017]
Localisation in Flaveria pringlei: peroxisome [Modde 2017]
Variants in Flaveria pringlei: elevated SGAT activity through transgenic overexpression of Flaveria pringlei SGAT causes clear changes in metabolism and interferes with photosynthetic CO2 uptake and biomass accumulation of Arabidopsis thaliana. The faster serine turnover during photorespiration progressively lowers day-time leaf serine contents and in turn induces the phosphoserine pathway. Transcriptional upregulation of this additional route of serine biosynthesis occurs already during the day but particularly at night, efficiently counteracting night-time serine depletion. Additionally, higher SGAT activity results in an increased use of asparagine as the external donor of amino groups to the photorespiratory pathway but does not alter leaf asparagine content at night. Phenotype, detailed overview [Modde 2017]
Cloning in Flaveria pringlei: gene sgat, transgenic overexpression of Flaveria pringlei SGAT in Arabidopsis thaliana ecotype Col-0 rosette leaves via transfection with Agrobacterium tumefaciens strain GV3101, quantitative RT-PCR enzyme expression analysis [Modde 2017]
Names used in Flaveria pringlei: FpSGAT [Modde 2017]; serine:glyoxylate aminotransferase [Modde 2017]; SGAT [Modde 2017]

Protein in Chlamydomonas reinhardtii: studied in [Tian 2006, Li 2010]
Substrates and products in Chlamydomonas reinhardtii: L-serine + glyoxylate -> 3-hydroxypyruvate + glycine [Tian 2006]
Cofactors in Chlamydomonas reinhardtii: pyridoxal 5'-phosphate [Tian 2006]
Function in Chlamydomonas reinhardtii: metabolism (enzymic activity within the cell gradually decreases with the increase of cell density. Activity is significantly affected by light intensity and growth in presence of acetate as sole carbon source. Activity increases in presence of high oxygen concentrations and high carbon dioxide concentrations. An increase in oxygen concentration additionally results in a raise of cellular Gly/Ser ratio from 0.79 to 1.49) [Li 2010]
Molecular weight in Chlamydomonas reinhardtii: 47700 Da (estimated from amino acid sequence) [Tian 2006]
pH range in Chlamydomonas reinhardtii: 5-7 [Li 2010]; 7 (gradual decrease in activity above) [Li 2010]
Names used in Chlamydomonas reinhardtii: serine-glyoxylate aminotransferase [Tian 2006]; SGAT [Tian 2006, Li 2010]

Protein in Zea mays: studied in [Truszkiewicz 2005]
Localisation in Zea mays: peroxisome [Truszkiewicz 2005]
Source tissue in Zea mays: leaf [Truszkiewicz 2005]
Subunits in Zea mays: dimer (2 * 45000, SDS-PAGE) [Truszkiewicz 2005]
Molecular weight in Zea mays: 45000 Da (2 * 45000, SDS-PAGE) [Truszkiewicz 2005]; 79000 Da (gel filtration, Mes buffer pH 6.5) [Truszkiewicz 2005]; 105000 Da (gel filtration, phosphate buffer pH 7.0) [Truszkiewicz 2005]
pH stability in Zea mays: 6.5-9.1 (stable, no dissociation of dimer) [Truszkiewicz 2005]

Protein in Homo sapiens: studied in [Nagata 2009]
Substrates and products in Homo sapiens: L-serine + glyoxylate -> 3-hydroxypyruvate + glycine [Nagata 2009]
Cofactors in Homo sapiens: pyridoxal 5'-phosphate [Nagata 2009]
Inhibitors (-) in Homo sapiens: glyoxylate (inhibited by glyoxylate above 6 mM) [Nagata 2009]
Source tissue in Homo sapiens: liver [Nagata 2009]
Names used in Homo sapiens: alanine:glyoxylate aminotransferase (the human liver enzyme has also serine:glyoxylate aminotransferase activity) [Nagata 2009]; SGT [Nagata 2009]

Protein in Methylococcus capsulatus ATCC 33009 / Methylococcus capsulatus Bath / Methylococcus capsulatus NCIMB 11132: sgaA (Q608T3) [But 2019]
Natural substrates and products in Methylococcus capsulatus ATCC 33009 / Methylococcus capsulatus Bath / Methylococcus capsulatus NCIMB 11132: L-alanine + glyoxylate -> pyruvate + glycine (reaction of alanine-glyoxylate aminotransferase (AGAT), EC 2.6.1.44) [But 2019]; L-serine + 2-oxoglutarate -> 3-hydroxypyruvate + L-glutamate [But 2019]; L-serine + glyoxylate -> 3-hydroxypyruvate + glycine (preferred substrates) [But 2019]; L-serine + pyruvate -> 3-hydroxypyruvate + L-alanine (reaction of serine-pyruvate aminotransferase (SPAT), EC 2.6.1.51) [But 2019]

Protein in Methylotuvimicrobium alcaliphilum 20Z / Methylotuvimicrobium alcaliphilum DSM 19304 / Methylotuvimicrobium alcaliphilum NCIMB 14124 / Methylotuvimicrobium alcaliphilum VKM B-2133: sgaA (G4T3S7) [But 2019]
Natural substrates and products in Methylotuvimicrobium alcaliphilum 20Z / Methylotuvimicrobium alcaliphilum DSM 19304 / Methylotuvimicrobium alcaliphilum NCIMB 14124 / Methylotuvimicrobium alcaliphilum VKM B-2133: L-alanine + glyoxylate -> pyruvate + glycine (reaction of alanine-glyoxylate aminotransferase (AGAT), EC 2.6.1.44) [But 2019]; L-serine + 2-oxoglutarate -> 3-hydroxypyruvate + L-glutamate [But 2019]; L-serine + glyoxylate -> 3-hydroxypyruvate + glycine (preferred substrates) [But 2019]; L-serine + pyruvate -> 3-hydroxypyruvate + L-alanine (reaction of serine-pyruvate aminotransferase (SPAT), EC 2.6.1.51) [But 2019]

Protein in Hordeum vulgare: studied in [Wingler 1999]
Natural substrates and products in Hordeum vulgare: L-serine + glyoxylate -> 3-hydroxypyruvate + glycine (reduced activity in vivo results in the accumulation of serine and to a smaller extend, of glycine, indicating that the flux through the photorespiratory pathway is restricted) [Wingler 1999]
Substrates and products in Hordeum vulgare: L-serine + glyoxylate -> 3-hydroxypyruvate + glycine [Wingler 1999]
Localisation in Hordeum vulgare: peroxisome [Wingler 1999]

Protein in Hyphomicrobium sp.: strains NCIB10099, X, JTS-811, ZV622 and 53-49 [Hagishita 1996a]
Substrates and products in Hyphomicrobium sp.: L-serine + glyoxylate -> 3-hydroxypyruvate + glycine [Hagishita 1996a]

Protein in Methylobacterium organophilum / Methylobacterium organophilum XX / Methylorubrum extorquens / Methylorubrum extorquens ATCC 14718 / DSM 1338 / JCM 2805 / NCIMB 9133 / AM1: studied in [Hagishita 1996a]
Substrates and products in Methylobacterium organophilum / Methylobacterium organophilum XX / Methylorubrum extorquens / Methylorubrum extorquens ATCC 14718 / DSM 1338 / JCM 2805 / NCIMB 9133 / AM1: L-serine + glyoxylate -> 3-hydroxypyruvate + glycine [Hagishita 1996a]

Protein in Lemna gibba: duckweed [Zhu 2003]
KM in Lemna gibba: assay method using high performance liquid chromatography with 1-fluoro-2,4-dinitrobenzene pre-column derivatizaion [Zhu 2003]

Protein in Chlamydomonas reinhardtii 325: studied in [Tian 2006]
Substrates and products in Chlamydomonas reinhardtii 325: L-serine + glyoxylate -> 3-hydroxypyruvate + glycine [Tian 2006]

Protein in Arabidopsis thaliana Col-0: AGT1 (Q56YA5) [Modde 2017]
Natural substrates and products in Arabidopsis thaliana Col-0: L-serine + glyoxylate -> 3-hydroxypyruvate + glycine [Modde 2017]

References:
[Hagishita 1996a] Hagishita, T.; Yoshida, T.; Izumi, Y.; Mitsunaga, T. Immunological characterization of serine-glyoxylate aminotransferase and hydroxypyruvate reductase from a methylotrophic bacterium, Hyphomicrobium methylovorum GM2 (1996), FEMS Microbiol. Lett., 142, 49-52.
[Nakamura 1983] Nakamura, Y.; Tolbert, N.E. Serine:glyoxylate, alanine:glyoxylate, and glutamate:glyoxylate aminotransferase reactions in peroxisomes from spinach leaves (1983), J. Biol. Chem., 258, 2763-2768.
[Hondred 1985] Hondred, D.; Hunter, J.McC.; Keith, R.; Titus, D.E.; Becker, W.M. Isolation of serine:glyoxylate aminotransferase from cucumber cotyledons (1985), Plant Physiol., 79, 95-102.
[Havir 1986] Havir, E.A. Inactivation of serine:glyoxylate and glutamate:glyoxylate aminotransferases from tobaco leaves by glyoxylate in the presence of ammonium ion (1986), Plant Physiol., 80, 473-478.
[Wingler 1999] Wingler, A.; Ann, V.J.; Lea, P.J.; Leegood, R.C. Serine: glyoxylate aminotransferase exerts no control on photosynthesis (1999), J. Exp. Bot., 50, 719-722.
[Truszkiewicz 2005] Truszkiewicz, W.; Paszkowski, A. Some structural properties of plant serine:glyoxylate aminotransferase? (2005), Acta Biochim. Pol., 52, 527-534.
[Zhu 2003] Zhu, Y.; Lu, X.; Wang, X.; Wang, Y. Determination of serine:glyoxylate aminotransferase activity by high performance liquid chromatography (2003), Sepu, 21, 584-586.
[Tian 2006] Tian, B.; Wang, Y.; Zhu, Y.; Lu, X.; Huang, K.; Shao, N.; Beck, C.F. Synthesis of the photorespiratory key enzyme serine: glyoxylate aminotransferase in C. reinhardtii is modulated by the light regime and cytokinin (2006), Physiol. Plant., 127, 571-582.
[Nagata 2009] Nagata, M.; Ichiyama, A.; Takayama, T.; Oda, T.; Mugiya, S.; Ozono, S. Assay of alanine:glyoxylate aminotransferase in human liver by its serine:glyoxylate aminotransferase activity (2009), Biomed. Res., 30, 295-301.
[Li 2010] Li, H.; Zhu, K.; Liu, Q.; Zuo, Z.; Zhu, Y.; Bai, Y.; Wang, Y. Variations in SGAT enzyme activity of Chiamydomonas reinhardtii L. cells under different cultural conditions (2010), Plant Physiol. Commun., 46, 359-364.
[Zhang 2015] Zhang, Z.; Mao, X.; Ou, J.; Ye, N.; Zhang, J.; Peng, X. Distinct photorespiratory reactions are preferentially catalyzed by glutamate:glyoxylate and serine:glyoxylate aminotransferases in rice (2015), J. Photochem. Photobiol. B, 142, 110-117.
[But 2019] But, S.Y.; Egorova, S.V.; Khmelenina, V.N.; Trotsenko, Y.A. Serine-glyoxylate aminotranferases from methanotrophs using different C1-assimilation pathways (2019), Antonie van Leeuwenhoek, 112, 741-751 .
[Modde 2017] Modde, K.; Timm, S.; Florian, A.; Michl, K.; Fernie, A.R.; Bauwe, H. High serine glyoxylate aminotransferase activity lowers leaf daytime serine levels, inducing the phosphoserine pathway in Arabidopsis (2017), J. Exp. Bot., 68, 643-656 .